A logical model

Compartments: extracellular; cytosol

Species
- pertuzumab [extracellular]: symbol S_1; fixed. Drug pertuzumab
- stimulus [extracellular]: symbol S_5; fixed. Stimulatory node for the models from the paper [1].
- erlotinib [extracellular]: symbol S_8; fixed. Drug erlotinib
- trastuzumab [extracellular]: symbol S_25; fixed. Drug trastuzumab
- BAX [cytosol]: symbol S_2; initial 0; levels 0-1. BAX represents BAX (or BAK) activation by insertion into the outer membrane of mitochondria and oligomerization [1]. BCL2-associated X protein [
- CyclinD1 [cytosol]: symbol S_3; initial 0; levels 0-1
- ERBB1 [cytosol]: symbol S_4; initial 0; levels 0-1. Epidermal growth factor receptor
- CyclinB1 [cytosol]: symbol S_6; initial 0; levels 0-1. G2/mitotic-specific cyclin-B1 UniProt ID: P14635
- TSC2 [cytosol]: symbol S_7; initial 0; levels 0-1
- Nfkb [cytosol]: symbol S_9; initial 0; levels 0-1. nuclear factor of kappa light polypeptide gene enhancer in B-cells 1 & RELA
- cJUN [cytosol]: symbol S_10; initial 0; levels 0-1. v-jun sarcoma virus 17 oncogene homolog UniProt ID: P05412 Gene Name: JUN Gene ID: 3725
- PTEN [cytosol]: symbol S_11; initial 0; levels 0-1. PTEN = phosphatase and tensin homolog UniProt ID: P60484 Gene Name: PTEN Gene ID: 5
- FoxO1_3a [cytosol]: symbol S_12; initial 0; levels 0-1. FoxO1 mutant 3a UniProt ID: Q12778 Gene Name: FoxO1 Gene ID: 2308
- PRAS [cytosol]: symbol S_13; initial 0; levels 0-1. Proline-rich AKT1 substrate 1 UniProt ID: Q96B36
- ERK1_2 [cytosol]: symbol S_14; initial 0; levels 0-1. Mitogen-activated protein kinase 3 (ERK1) UniProt ID: P27361 Gene Name: MAPK1 Gene ID: 55
- RB [cytosol]: symbol S_15; initial 0; levels 0-1. Retinoblastoma 1 UniProt ID: P06400 Gene Name: RB1 Gene ID: 5925
- p70S6K [cytosol]: symbol S_16; initial 0; levels 0-1. Ribosomal protein S6 kinase, 70kDa, polypeptide 1 UniProt ID: P23443
- p38 [cytosol]: symbol S_17; initial 0; levels 0-1. MAPK11 = mitogen-activated protein kinase 11 UniProt ID: Q15759 Gene Name: MAPK11
- RPS6 [cytosol]: symbol S_18; initial 0; levels 0-1. 40S ribosomal protein S6 UniProt ID: P62753 Gene Name: RPS6 Gene ID: 6194
- AKT [cytosol]: symbol S_19; initial 0; levels 0-1. v-akt murine thymoma viral oncogene homolog 1 [Homo sap
- ERBB2 [cytosol]: symbol S_20; initial 0; levels 0-1. v-erb-b2 erythroblastic leukemia viral oncogene homolog 2, neuro/glioblastoma derived oncogene homolog (avian)
- cRAF [cytosol]: symbol S_21; initial 0; levels 0-1. RAF proto-oncogene serine/threonine-protein kinase aka proto-oncogene c-RAF UniProt ID: P04049
- GSK3a_b [cytosol]: symbol S_22; initial 0; levels 0-1. Glycogen synthase kinase-3 beta UniProt ID: P49841 Glycogen synthase kinase-3 alpha UniProt ID: P49840
- ERBB3 [cytosol]: symbol S_23; initial 0; levels 0-1. v-erb-b2 erythroblastic leukemia viral oncogene homolog 3 (avian) Receptor tyrosine-protein kinase erbB-3
- p53 [cytosol]: symbol S_24; initial 0; levels 0-1. TP53 = tumor protein p53 UniProt ID: P04637 Gene Name: TP53 Gene ID: 7157

Logical rules
- BAX [cytosol]: level 1 if S_2 = 1; otherwise 0
   inputs: BAX [cytosol] (activates)
   BAX activates itself [1].
- CyclinD1 [cytosol]: level 1 if S_18 = 1 and not (S_22 = 1) or S_3 = 1 and not (S_22 = 1) or S_19 = 1 and not (S_22 = 1) or S_14 = 1 and not (S_22 = 1); otherwise 0
   inputs: CyclinD1 [cytosol] (activates), GSK3a_b [cytosol] (inhibits), ERK1_2 [cytosol] (activates), AKT [cytosol] (activates), RPS6 [cytosol] (activates)
   AKT activates CyclinD1 [1, 2, 3]. ERK1_2 activates CyclinD1 [1, 4]. Cyclin D self-regulates [1]. GSKa_b activates CyclinD1 [1, 3]. RPS6 activates CyclinD1 [1]
- ERBB1 [cytosol]: level 1 if S_5 = 1 and not (S_1 = 1 or S_8 = 1) or S_4 = 1 and not (S_1 = 1 or S_8 = 1); otherwise 0
   inputs: ERBB1 [cytosol] (activates), erlotinib [extracellular] (inhibits), stimulus [extracellular] (activates), pertuzumab [extracellular] (inhibits)
   ERBB1 positively regulates itself [1]. Stimulus activates ERBB1 [1]. Erlotinib inhibits ERBB1 [1, 2]. Pertuzumab inhibits ERBB1 [1, 3, 4].
- CyclinB1 [cytosol]: level 1 if S_4 = 1 and not (S_24 = 1) or S_23 = 1 and not (S_24 = 1) or S_6 = 1 and not (S_24 = 1); otherwise 0
   inputs: ERBB1 [cytosol] (activates), CyclinB1 [cytosol] (activates), ERBB3 [cytosol] (activates), p53 [cytosol] (inhibits)
   CyclinB1 activates itself [1]. ERBB1 positively regulates CyclinB1 [1]. ERBB3 positively regulates CyclinB1 [1]. p53 inhibits CyclinB1 [1, 2].
- TSC2 [cytosol]: level 1 if S_7 = 1 and not (S_19 = 1 or S_22 = 1 or S_14 = 1); otherwise 0
   inputs: GSK3a_b [cytosol] (inhibits), ERK1_2 [cytosol] (inhibits), AKT [cytosol] (inhibits), TSC2 [cytosol] (activates)
   TSC2 positively regulates itself [1]. GSK3a_b inhibits TSC2 [1, 2]. AKT inhibits TSC2 [1, 2, 3]. ERK1_2 inhibits TSC2 [1, 4]
- Nfkb [cytosol]: level 1 if S_9 = 1; otherwise 0
   inputs: Nfkb [cytosol] (activates)
   Nfkb positively regulates itself [1].
- cJUN [cytosol]: level 1 if S_10 = 1 and not (S_22 = 1); otherwise 0
   inputs: GSK3a_b [cytosol] (inhibits), cJUN [cytosol] (activates)
   cJUN activates itself [1]. GSK3a_b inhibits cJUN [1, 2]
- PTEN [cytosol]: level 1 if S_11 = 1 and not (S_22 = 1); otherwise 0
   inputs: PTEN [cytosol] (activates), GSK3a_b [cytosol] (inhibits)
   PTEN positively regulates itself [1]. GSK3a_b inhibits PTEN [1, 2].
- FoxO1_3a [cytosol]: level 1 if S_12 = 1 and not (S_19 = 1); otherwise 0
   inputs: FoxO1_3a [cytosol] (activates), AKT [cytosol] (inhibits)
   FoxO1_3a self-regulates [1]. AKT inhibits FoxO1_3a [1, 2, 3].
- PRAS [cytosol]: level 1 if S_13 = 1 and not (S_19 = 1); otherwise 0
   inputs: PRAS [cytosol] (activates), AKT [cytosol] (inhibits)
   PRAS positively regulates itself [1]. AKT inhibits PRAS [1, 2]
- ERK1_2 [cytosol]: level 1 if S_21 = 1 or S_14 = 1; otherwise 0
   inputs: ERK1_2 [cytosol] (activates), cRAF [cytosol] (activates)
   ERK1_2 positively regulates itself [1]. cRAF positively regulates ERK1_2 [1, 2, 3].
- RB [cytosol]: level 1 if S_15 = 1 and not (S_3 = 1) or S_9 = 1 and not (S_3 = 1); otherwise 0
   inputs: Nfkb [cytosol] (activates), CyclinD1 [cytosol] (inhibits), RB [cytosol] (activates)
   RB activates itself [1]. Nfkb activates Rb [1]. CyclinD1 inhibits Rb [1, 2]
- p70S6K [cytosol]: level 1 if S_14 = 1 and not (S_13 = 1 or S_9 = 1 or S_7 = 1) or S_16 = 1 and not (S_13 = 1 or S_9 = 1 or S_7 = 1); otherwise 0
   inputs: Nfkb [cytosol] (inhibits), PRAS [cytosol] (inhibits), p70S6K [cytosol] (activates), ERK1_2 [cytosol] (activates), TSC2 [cytosol] (inhibits)
   ERK1_2 activates p70s6k [1, 2]. p70s6k activates itself [1]. Nfkb inhibits p70s6k [1]. PRAS inhibits p70s6k [1, 3, 4]. TSC2 inhibits p70s6k [1, 5].
- p38 [cytosol]: level 1 if S_17 = 1 or S_19 = 1; otherwise 0
   inputs: p38 [cytosol] (activates), AKT [cytosol] (activates)
   p38 positively regulates itself [1]. AKT positively regulates p38 [1, 2].
- RPS6 [cytosol]: level 1 if S_18 = 1 or S_16 = 1; otherwise 0
   inputs: p70S6K [cytosol] (activates), RPS6 [cytosol] (activates)
   RPS6 activates itself [1]. p70s6k activates RPS6 [1, 2].
- AKT [cytosol]: level 1 if S_20 = 1 and not (S_11 = 1) or S_19 = 1 and not (S_11 = 1) or S_4 = 1 and not (S_11 = 1) or S_23 = 1 and not (S_11 = 1); otherwise 0
   inputs: PTEN [cytosol] (inhibits), ERBB1 [cytosol] (activates), ERBB2 [cytosol] (activates), ERBB3 [cytosol] (activates), AKT [cytosol] (activates)
   AKT activates AKT [1]. ERBB1 activates AKT [1, 2, 3]. ERBB2 activates AKT [1, 4, 5, 6, 7]. ERBB3 activates AKT [1, 6, 7, 8, 9]. PTEN inhibits AKT [1, 10].
- ERBB2 [cytosol]: level 1 if S_20 = 1 and not (S_8 = 1 or S_25 = 1 or S_1 = 1) or S_5 = 1 and not (S_8 = 1 or S_25 = 1 or S_1 = 1); otherwise 0
   inputs: erlotinib [extracellular] (inhibits), ERBB2 [cytosol] (activates), stimulus [extracellular] (activates), pertuzumab [extracellular] (inhibits), trastuzumab [extracellular] (inhibits)
   ERBB2 positively regulates itself [1]. Stimulus positively regulates ERBB2 [1]. Erlotinib inhibits ERBB2 [1, 2, 3]. Pertuzumab inhibits ERBB2 [1, 4]. Trastuzumab inhibits ERBB2 [1, 4].
- cRAF [cytosol]: level 1 if S_20 = 1 and not (S_14 = 1) or S_4 = 1 and not (S_14 = 1) or S_21 = 1 and not (S_14 = 1); otherwise 0
   inputs: ERBB1 [cytosol] (activates), ERBB2 [cytosol] (activates), ERK1_2 [cytosol] (inhibits), cRAF [cytosol] (activates)
   cRAF activates itself [1]. ERBB1 activates cRAF [1, 3, 4]. ERBB2 activates cRAF [1, 3, 4, 5]. ERK1_2 inhibits cRAF [1, 2].
- GSK3a_b [cytosol]: level 1 if S_3 = 1 or S_24 = 1 or S_22 = 1; otherwise 0
   inputs: CyclinD1 [cytosol] (activates), GSK3a_b [cytosol] (activates), p53 [cytosol] (activates)
   GSK3a_b self-regulates [1]. CyclinD1 activates GSK3a_b [1]. p53 activates G
- ERBB3 [cytosol]: level 1 if S_23 = 1 and not (S_11 = 1 or S_1 = 1 or S_8 = 1) or S_18 = 1 and not (S_11 = 1 or S_1 = 1 or S_8 = 1) or S_5 = 1 and not (S_11 = 1 or S_1 = 1 or S_8 = 1); otherwise 0
   inputs: PTEN [cytosol] (inhibits), erlotinib [extracellular] (inhibits), stimulus [extracellular] (activates), pertuzumab [extracellular] (inhibits), ERBB3 [cytosol] (activates), RPS6 [cytosol] (activates)
   ERBB3 positively regulates itself [1]. Stimulus positively regulates ERBB3 [1]. RPS6 positively regulates ERBB3 [1]. Erlotinib inhibits ERBB3 [1, 2, 3]. Pertuzumab inhibits ERBB3 [1, 4]. PTEN inhibits ERBB3 [1].
- p53 [cytosol]: level 1 if S_11 = 1 or S_17 = 1 or S_5 = 1 or S_15 = 1 or S_6 = 1 or S_24 = 1; otherwise 0
   inputs: PTEN [cytosol] (activates), stimulus [extracellular] (activates), p38 [cytosol] (activates), CyclinB1 [cytosol] (activates), RB [cytosol] (activates), p53 [cytosol] (activates)
   CyclinB1 activates p53 [1, 2]. p38activates p53 [1, 3]. p53 activates itself [1]. PTEN activates p53 [1, 4]. RB activates p53 [1, 5]. Stimulus activates p53 [1].

This is BT474 Breast Cell Line Long-term ErbB Network (SBML model, repository sybila/biodivine-boolean-models).

Publication: PMID 24970389

Background Despite promising progress in targeted breast cancer therapy, drug resistance remains challenging. The monoclonal antibody drugs trastuzumab and pertuzumab as well as the small molecule inhibitor erlotinib were designed to prevent ErbB-2 and ErbB-1 receptor induced deregulated protein signalling, contributing to tumour progression. The oncogenic potential of ErbB receptors unfolds in case of overexpression or mutations. Dimerisation with other receptors allows to bypass pathway blockades. Our intention is to reconstruct the ErbB network to reveal resistance mechanisms. We used longitudinal proteomic data of ErbB receptors and downstream targets in the ErbB-2 amplified breast cancer cell lines BT474, SKBR3 and HCC1954 treated with erlotinib, trastuzumab or pertuzumab, alone or combined, up to 60 minutes and 30 hours, respectively. In a Boolean modelling approach, signalling networks were reconstructed based on these data in a cell line and time course specific manner, including prior literature knowledge. Finally, we simulated network response to inhibitor combinations to detect signalling nodes reflecting growth inhibition. Results The networks pointed to cell line specific activation patterns of the MAPK and PI3K pathway. In BT474, the PI3K signal route was favoured, while in SKBR3, novel edges highlighted MAPK signalling. In HCC1954, the inferred edges stimulated both pathways. For example, we uncovered feedback loops amplifying PI3K signalling, in line with the known trastuzumab resistance of this cell line. In the perturbation simulations on the short-term networks, we analysed ERK1/2, AKT and p70S6K. The results indicated a pathway specific drug response, driven by the type of growth factor stimulus. HCC1954 revealed an edgetic type of PIK3CA-mutation, contributing to trastuzumab inefficacy. Drug impact on the AKT and ERK1/2 signalling axes is mirrored by effects on RB and RPS6, relating to phenotypic events like cell growth or proliferation. Therefore, we additionally analysed RB and RPS6 in the long-term networks. Conclusions We derived protein interaction models for three breast cancer cell lines. Changes compared to the common reference network hint towards individual characteristics and potential drug resistance mechanisms. Simulation of perturbations were consistent with the experimental data, confirming our combined reverse and forward engineering approach as valuable for drug discovery and personalised medicine.